Complex: ULK1-ATG13-RB1CC1-ATG101 autophagy initiation complex
Organism: Mus musculus
Complex Portal accession: CPX-380
Also called: ULK1-ATG13-FIB200-ATG101 complex; ULK1 complex

Serine/threonine-protein kinase complex required for pre-autophagosomal structure assembly in response to starvation. Ultimately facilitates sequestration of cytoplasmic proteins and organelles for bulk degradation via autophagy and mitophagy, respectively. Under glucose starvation conditions activated through phosphorylation of Ulk1 on Ser-317 and Ser-777 by AMPK complex. Under amino acid starvation conditions ULK1 and ATG13 are phosphorylated by mTorc1. Activated Ulk1 represses mTorc1 kinase activity via phosphorylation of Rptor(Q8K4Q0, subunit of mTORC1 complex) and phosphorylates ATG13, Rb1cc1 and itself. Under nutrient-rich conditions inhibited through phosphorylation of Atg13 and Ulk1 on Ser-757 by Rptor (subunit of mTORC1 complex), leading to cell proliferation and cell mass increase.

Properties: Closed conformation of ULK1 c-terminus is critical for autophagy and lipidation especially under starvation conditions. ULK1 Lys-46 critical for kinase activity and lipidation. ULK2 (Q9QY01) is closely related to ULK1 and forms a similar complex but of different molecular weight and unknown composition. Can rescue ULK1 function.

Gene Ontology: pre-autophagosomal structure (GO:0000407); ATG1/ULK1 kinase complex (GO:1990316); ATP binding (GO:0005524); negative regulation of cell proliferation (GO:0008285); positive regulation of autophagy (GO:0010508); positive regulation of autophagy (GO:0010508); autophagosome assembly (GO:0000045); protein serine/threonine kinase activity (GO:0004674); regulation of protein lipidation (GO:1903059)

Components:
- Ulk1 (Serine/threonine-protein kinase ULK1, UniProt O70405)
- Atg13 (Autophagy-related protein 13, UniProt Q91YI1)
- Atg101 (Autophagy-related protein 101, UniProt Q9D8Z6)
- Rb1cc1 (RB1-inducible coiled-coil protein 1, UniProt Q9ESK9)

EC: 2.7.11.1
Evidence: biological system reconstruction evidence based on orthology evidence used in manual assertion (ECO:0005544)
References: PMID 21795849, PMID 21258367, PMID 23043107, PMID 19597335, PMID 20056399, PMID 19211835